Type: synthetic organic, approved drug

Targets:
1. H2 receptor [Hrh2] (antagonist; pKi 5.9; rat; PMID 9384502)
2. H2 receptor [HRH2] (antagonist, selective; pKi 6.8; human; PMID 23466604)
3. MATE2 [SLC47A2] (inhibitor, inhibition, family selective; pKi 5.1; human; PMID 19164462)
4. Multidrug and toxin extrusion [SLC47A1] (inhibitor, inhibition, family selective; pKi 6.0; human; PMID 19164462)
5. Plasma membrane monoamine transporter [SLC29A4] (inhibitor, inhibition, non-selective; pKi 3.3; human; PMID 16099839, 27506881)

Ligand: cimetidine